Reaction: ATP + N-Acetyl-D-erythro-sphingosine <-> ADP + N-Acetylsphingosine 1-phosphate (SABIO-RK)

Homo sapiens: ceramide kinase (EC 2.7.1.138), AGK (Q53H12). Source: Further characterization of mammalian ceramide kinase: substrate delivery and (stereo)specificity, tissue distribution, and subcellular localization studies (PMID 16269826).
  - N-Acetyl-D-erythro-sphingosine + ATP => ADP + N-Acetylsphingosine 1-phosphate; cofactor Mg2+; recombinant; pH 7.2, 37 °C; concentration(ATP) 0.005 M, concentration(N-Acetyl-D-erythro-sphingosine) 0 to 0.0008 M, concentration(Mg2+) 0.003 M, Km(N-Acetyl-D-erythro-sphingosine) 2.2e-05 M